Ortholog: putative aminopeptidase FrvX
KEGG ortholog K18530
Symbol: frvX
EC: 3.4.11.-

## Functional classification
  KEGG Orthology (KO) > Brite Hierarchies > Protein families: metabolism > Peptidases and inhibitors
  Peptidases and inhibitors > Metallo peptidases > Family M42: glutamyl aminopeptidase family

## Genes in model organisms
  Escherichia coli K-12 MG1655: frvX

## Cross-references
  GO: 0004177

## References
  Reizer J et al. Novel phosphotransferase system genes revealed by bacterial genome analysis: unique, putative fructose- and glucoside-specific systems. Protein Sci 3:440-50 (1994) PMID:8019415
